Dihydroxycarbazepine (Homo sapiens): relations recorded in Comparative Toxicogenomics Database

Dihydroxycarbazepine is produced from carbamazepine-10,11-epoxide.